KRTAP12-3
Organism: Homo sapiens
Identifier: P60328
Protein name: Keratin-associated protein 12-3

Regulation collected from pathway and interaction resources:
1. E2F4 (Transcription factor E2F4) regulates transcription of KRTAP12-3 [HTRIdb; PMID 17531812]
2. FOXP3 (Forkhead box protein P3) regulates transcription of KRTAP12-3 [HTRIdb; PMID 20554955]
3. Binding partners, no direction known: LCE1B [HuRI, IntAct; PMID 32296183]; LCE1F [HuRI, IntAct; PMID 32296183]; UXT [HuRI, IntAct; PMID 32296183]

Intercellular roles and location: intracellular